Organism: Mesocricetus auratus (Golden hamster)

Sub-pathway: glycerone phosphate from sn-glycerol 3-phosphate (aerobic route)
Step 1 of 1: Glycerol-3-phosphate dehydrogenase, mitochondrial, gene GPD2, UniProt A7DZP8, EC 1.1.5.3
  a quinone + sn-glycerol 3-phosphate => dihydroxyacetone phosphate + a quinol [RHEA:18977]
  Cofactors: FAD
  Regulation: Calcium-binding enhance the activity of the enzyme.
  Location: Mitochondrion
  Function: Calcium-responsive mitochondrial glycerol-3-phosphate dehydrogenase which seems to be a key component of the pancreatic beta-cell glucose-sensing device.

Pathway: glycerol degradation via glycerol kinase pathway (polyol metabolism) in Mesocricetus auratus (Golden hamster).
